(Gal)3 (Glc)1 (GlcNAc)1
KEGG glycan G12327

Properties
* Mass: 869.8
* Composition: (Gal)3 (Glc)1 (GlcNAc)1
